Neuraminidase (gene NA, UniProt Q09105, HMDBP14263)

Organism: Influenza A virus (A/swine/Hong Kong/4/1976(H3N2))
EC: 3.2.1.18
Specific function: Catalyzes the removal of terminal sialic acid residues from viral and cellular glycoconjugates. Cleaves off the terminal sialic acids on the glycosylated HA during virus budding to facilitate virus release. Additionally helps virus spread through the circulation by further removing sialic acids from the cell surface. These cleavages prevent self-aggregation and ensure the efficient spread of the progeny virus from cell to cell. Otherwise, infection would be limited to one round of replication. Described as a receptor-destroying enzyme because it cleaves a terminal sialic acid from the cellular receptors. May facilitate viral invasion of the upper airways by cleaving the sialic acid moieties on the mucin of the airway epithelial cells. Likely to plays a role in the budding process through its association with lipid rafts during intracellular transport. May additionally display a raft-association independent effect on budding. Plays a role in the determination of host range restriction on replication and virulence. Sialidase activity in late endosome/lysosome traffic seems to enhance virus replication.
Domains: Neur (PF00064)

Gene Ontology:
Biological process: carbohydrate metabolic process; viral budding from plasma membrane
Cellular component: integral to membrane; host cell plasma membrane; virion membrane
Molecular function: metal ion binding; exo-alpha-(2->3)-sialidase activity; exo-alpha-(2->6)-sialidase activity; exo-alpha-(2->8)-sialidase activity

References:
PMID 16192481, PMID 7897351, PMID 15567494, PMID 15744059, PMID 2005434